# Diclofenac Action Pathway (SMP0000093, PW000135)

Organism: Homo sapiens
Category: Metabolite Pathway / Drug Action

## Description
Diclofenac (also named Voltaren) is a nonsteroidal anti-inflammatory drug (NSAID). It can be used to treat prostaglandin G/H synthase related fever, swelling, pain and inflammation. Diclofenac can block prostaglandin synthesis by the action of inhibition of prostaglandin G/H synthase 1 and 2. Prostaglandin G/H synthase 1 and 2 catalyze the arachidonic acid to prostaglandin G2, and also catalyze prostaglandin G2 to prostaglandin H2 in the metabolism pathway. Decreased prostaglandin synthesis is caused by presence of diclofenac.

## Reactions
1. PC(14:0/20:4(5Z,8Z,11Z,14Z)) + Water <=> LysoPC(14:0/0:0) + Arachidonic acid; catalysed by Cytosolic phospholipase A2 beta (PLA2G4B); EC 3.1.1.4; in Cytoplasm
2. Arachidonic acid + Oxygen + NADPH => Water + NADP + 20-Hydroxyeicosatetraenoic acid; catalysed by Leukotriene-B(4) omega-hydroxylase 2 (CYP4F3); in Endoplasmic Reticulum
3. Oxygen + Arachidonic acid => 12(S)-HPETE; catalysed by Arachidonate 12-lipoxygenase, 12S-type (ALOX12); in Cytoplasm
4. 12(S)-HPETE => 12(S)-HETE; spontaneous; in Endoplasmic Reticulum
5. 12(S)-HPETE => 12-KETE; spontaneous; in Endoplasmic Reticulum
6. Oxygen + Arachidonic acid => 15(S)-HPETE; catalysed by Arachidonate 15-lipoxygenase (ALOX15); in Cytoplasm
7. 15(S)-HPETE => 5,6-Epoxytetraene; spontaneous; in Endoplasmic Reticulum
8. 5,6-Epoxytetraene => Leukotriene A4; spontaneous; in Endoplasmic Reticulum
9. Water + Leukotriene A4 => Leukotriene B4; catalysed by Leukotriene A-4 hydrolase (LTA4H); EC 3.3.2.6; in Cytoplasm
10. Oxygen + NADPH + Leukotriene B4 => Water + 20-Hydroxy-leukotriene B4 + NADP; catalysed by Leukotriene-B(4) omega-hydroxylase 1 (CYP4F2); in Endoplasmic Reticulum Membrane
11. 20-Hydroxy-leukotriene B4 => 20-Carboxy-leukotriene B4; spontaneous; in Endoplasmic Reticulum
12. Leukotriene B4 => 12-Keto-leukotriene B4; spontaneous; in Endoplasmic Reticulum Membrane
13. Leukotriene A4 + Glutathione => Leukotriene C4; catalysed by Leukotriene C4 synthase (LTC4S); EC 4.4.1.20; in Endoplasmic Reticulum Membrane
14. Water + Leukotriene C4 => Leukotriene D4 + L-Glutamic acid; catalysed by Gamma-glutamyltranspeptidase 1 (GGT1); in Cytoplasm
15. 15(S)-HPETE + 2 Glutathione => Water + Oxidized glutathione + 15(S)-HETE; catalysed by Glutathione peroxidase 1 (GPX1); EC 1.11.1.9; in Cytoplasm
16. 15(S)-HPETE + Oxygen => Water + 15H-11,12-EETA; catalysed by Cytochrome P450 2C8 (CYP2C8); EC 1.14.14.1; in Endoplasmic Reticulum Membrane
17. Oxygen + 15H-11,12-EETA => Water + 11,12,15-THETA; catalysed by Cytochrome P450 2C8 (CYP2C8); EC 1.14.14.1; in Endoplasmic Reticulum Membrane
18. 15(S)-HPETE + Oxygen => Water + 11H-14,15-EETA; catalysed by Cytochrome P450 2C8 (CYP2C8); EC 1.14.14.1; in Endoplasmic Reticulum Membrane
19. Oxygen + 11H-14,15-EETA => Water + 11,14,15-THETA; catalysed by Cytochrome P450 2C8 (CYP2C8); EC 1.14.14.1; in Endoplasmic Reticulum Membrane
20. Oxygen + Arachidonic acid => 8(S)-HPETE; catalysed by Arachidonate 15-lipoxygenase B (ALOX15B); in Cytoplasm
21. 8(S)-HPETE => 8-HETE; spontaneous; in Endoplasmic Reticulum
22. Arachidonic acid + Oxygen => Water + 20-Hydroxyeicosatetraenoic acid; catalysed by Cytochrome P450 4F8 (CYP4F8) in Endoplasmic Reticulum, Cytochrome P450 2U1 (CYP2U1), Cytochrome P450 4A11 (CYP4A11); EC 1.14.15.3; in Endoplasmic Reticulum Membrane
23. Arachidonic acid => 8-Isoprostane; spontaneous; in Endoplasmic Reticulum
24. 8-Isoprostane => 2,3-Dinor-8iso prostaglandin F1α; spontaneous; in Endoplasmic Reticulum
25. 8-Isoprostane => 2,3-Dinor-8iso prostaglandin F2α; spontaneous; in Endoplasmic Reticulum
26. Oxygen + Arachidonic acid => Water + 5,6-Epoxy-8,11,14-eicosatrienoic acid; catalysed by Cytochrome P450 2B6 (CYP2B6); EC 1.14.13.-; in Endoplasmic Reticulum Membrane
27. Water + 5,6-Epoxy-8,11,14-eicosatrienoic acid => 5,6-DHET; catalysed by Epoxide hydratase 2 (EPHX2); in Cytoplasm
28. Oxygen + Arachidonic acid => Water + 8,9-Epoxyeicosatrienoic acid; catalysed by Cytochrome P450 2B6 (CYP2B6); EC 1.14.13.-; in Endoplasmic Reticulum Membrane
29. Water + 8,9-Epoxyeicosatrienoic acid => 8,9-DiHETrE; catalysed by Epoxide hydratase 2 (EPHX2); in Cytoplasm
30. Oxygen + Arachidonic acid => Water + 5-HPETE; catalysed by Arachidonate 5-lipoxygenase (ALOX5); EC 1.13.11.34; in Cytoplasm
31. 5-HPETE + 2 Glutathione => 5-HETE + Water + Oxidized glutathione; catalysed by Glutathione peroxidase 1 (GPX1); EC 1.11.1.9; in Cytoplasm
32. 5-HETE => 5-KETE; spontaneous; in Endoplasmic Reticulum
33. Oxygen + 5-HPETE => Water + Leukotriene A4; catalysed by Arachidonate 5-lipoxygenase (ALOX5); EC 1.13.11.34; in Cytoplasm
34. Oxygen + Arachidonic acid => 19(S)-HETE + Water; catalysed by Cytochrome P450 2U1 (CYP2U1), Cytochrome P450 2J2 (CYP2J2), Cytochrome P450 2E1 (CYP2E1); in Endoplasmic Reticulum Membrane
35. Oxygen + Arachidonic acid => 12(R)-HPETE; catalysed by Arachidonate 12-lipoxygenase, 12R-type (ALOX12B); EC 1.13.11.-; in Endoplasmic Reticulum Membrane
36. 12(R)-HPETE => 12(R)-HETE; spontaneous; in Endoplasmic Reticulum
37. Oxygen + Arachidonic acid => Water + 11,12-Epoxyeicosatrienoic acid; catalysed by Cytochrome P450 2B6 (CYP2B6); EC 1.14.13.-; in Endoplasmic Reticulum Membrane
38. 11,12-Epoxyeicosatrienoic acid + Water => 11,12-DiHETrE; catalysed by Epoxide hydratase 2 (EPHX2); in Cytoplasm
39. Oxygen + Arachidonic acid => Water + 16(R)-HETE; catalysed by Cytochrome P450 2C8 (CYP2C8); EC 1.14.14.1; in Endoplasmic Reticulum Membrane
40. Oxygen + Arachidonic acid => Water + 14,15-Epoxy-5,8,11-eicosatrienoic acid; catalysed by Cytochrome P450 2B6 (CYP2B6); EC 1.14.13.-; in Endoplasmic Reticulum Membrane
41. 14,15-Epoxy-5,8,11-eicosatrienoic acid + Water => 14,15-DiHETrE; catalysed by Epoxide hydratase 2 (EPHX2); in Cytoplasm
42. 2 Oxygen + Arachidonic acid => Prostaglandin G2; catalysed by Prostaglandin G/H synthase 2 (PTGS2), Prostaglandin G/H synthase 1 (PTGS1); EC 1.14.99.1; in Endoplasmic Reticulum Membrane
43. Prostaglandin G2 => Water + Prostaglandin H2; catalysed by Prostaglandin G/H synthase 2 (PTGS2), Prostaglandin G/H synthase 1 (PTGS1); EC 1.14.99.1; in Endoplasmic Reticulum Membrane
44. Prostaglandin H2 => Thromboxane A2; catalysed by Thromboxane-A synthase (TBXAS1); EC 5.3.99.5; in Endoplasmic Reticulum Membrane
45. Thromboxane A2 => Thromboxane B2; spontaneous; in Endoplasmic Reticulum
46. Thromboxane B2 => 11-Dehydro-thromboxane B2; spontaneous; in Endoplasmic Reticulum
47. Prostaglandin H2 => Prostaglandin I2; catalysed by Prostacyclin synthase (PTGIS); EC 5.3.99.4; in Endoplasmic Reticulum Membrane
48. Prostaglandin I2 => 6-Keto-prostaglandin F1a; spontaneous; in Endoplasmic Reticulum
49. 6-Keto-prostaglandin F1a => 6-Ketoprostaglandin E1; spontaneous; in Endoplasmic Reticulum
50. Prostaglandin H2 => Prostaglandin E2; catalysed by Prostaglandin E synthase (PTGES); EC 5.3.99.3; in Endoplasmic Reticulum Membrane
51. Prostaglandin E2 + NADPH => Prostaglandin F2a + NADP; catalysed by Carbonyl reductase [NADPH] 1 (CBR1); in Cytoplasm
52. Prostaglandin E2 => Prostaglandin A2; spontaneous; in Endoplasmic Reticulum
53. Prostaglandin A2 => Prostaglandin-c2; spontaneous; in Endoplasmic Reticulum
54. Prostaglandin-c2 => Prostaglandin B2; spontaneous; in Endoplasmic Reticulum
55. Prostaglandin H2 => Prostaglandin D2; catalysed by Prostaglandin-H2 D-isomerase (PTGDS); EC 5.3.99.2; in Cytoplasm
56. Prostaglandin D2 => Prostaglandin J2; spontaneous; in Endoplasmic Reticulum
57. Prostaglandin J2 => δ-12-Prostaglandin J2; spontaneous; in Endoplasmic Reticulum
58. δ-12-Prostaglandin J2 => 15-Deoxy-d-12,14-PGJ2; spontaneous; in Endoplasmic Reticulum
59. Prostaglandin D2 + NADPH => 11-Epi-PGF2a + NADP; catalysed by Aldo-keto reductase family 1 member C3 (AKR1C3); in Cytoplasm
60. Prostaglandin H2 => Prostaglandin F2a; catalysed by Prostamide/prostaglandin F synthase (PRXL2B); EC 1.11.1.20; in Cytoplasm

## Regulation
Diclofenac inhibits (-) Prostaglandin G/H synthase 2 (PTGS2)

## Proteins
Cytochrome P450 4A11 (CYP4A11, Q02928); Aldo-keto reductase family 1 member C3 (AKR1C3, P42330); Leukotriene C4 synthase (LTC4S, Q16873); Glutathione peroxidase 1 (GPX1, P07203); Cytochrome P450 2U1 (CYP2U1, Q7Z449); Cytochrome P450 2E1 (CYP2E1, P05181); Cytochrome P450 2B6 (CYP2B6, P20813); Cytochrome P450 4F8 (CYP4F8, P98187); Cytochrome P450 2J2 (CYP2J2, P51589); Cytochrome P450 2C8 (CYP2C8, P10632); Prostaglandin-H2 D-isomerase (PTGDS, P41222); Thromboxane-A synthase (TBXAS1, P24557); Prostaglandin E synthase (PTGES, O14684); Carbonyl reductase [NADPH] 1 (CBR1, P16152); Cytosolic phospholipase A2 beta (PLA2G4B, P0C869); Prostacyclin synthase (PTGIS, Q16647); Bifunctional epoxide hydrolase 2 (EPHX2, P34913); Gamma-glutamyltranspeptidase 1 (GGT1, P19440); Leukotriene-B(4) omega-hydroxylase 2 (CYP4F3, Q08477); Leukotriene-B(4) omega-hydroxylase 1 (CYP4F2, P78329); Leukotriene A-4 hydrolase (LTA4H, P09960); Prostamide/prostaglandin F synthase (PRXL2B, Q8TBF2); Arachidonate 15-lipoxygenase (ALOX15, P16050); Arachidonate 12-lipoxygenase, 12S-type (ALOX12, P18054); Arachidonate 15-lipoxygenase B (ALOX15B, O15296); Prostaglandin G/H synthase 1 (PTGS1, P23219); Prostaglandin G/H synthase 2 (PTGS2, P35354); Arachidonate 5-lipoxygenase (ALOX5, P09917); Arachidonate 12-lipoxygenase, 12R-type (ALOX12B, O75342)

## Metabolites
11,12,15-THETA; 11,12-DiHETrE; 11,12-Epoxyeicosatrienoic acid; 11,14,15-THETA; 11-Dehydro-thromboxane B2; 11-Epi-PGF2a; 11H-14,15-EETA; 12(R)-HETE; 12(R)-HPETE; 12(S)-HETE; 12(S)-HPETE; 12-KETE; 12-Keto-leukotriene B4; 14,15-DiHETrE; 14,15-Epoxy-5,8,11-eicosatrienoic acid; 15(S)-HETE; 15(S)-HPETE; 15-Deoxy-d-12,14-PGJ2; 15H-11,12-EETA; 16(R)-HETE; 19(S)-HETE; 2,3-Dinor-8iso prostaglandin F1α; 2,3-Dinor-8iso prostaglandin F2α; 20-Carboxy-leukotriene B4; 20-Hydroxy-leukotriene B4; 20-Hydroxyeicosatetraenoic acid; 5,6-DHET; 5,6-Epoxy-8,11,14-eicosatrienoic acid; 5,6-Epoxytetraene; 5-HETE; 5-HPETE; 5-KETE; 6-Keto-prostaglandin F1a; 6-Ketoprostaglandin E1; 8(S)-HPETE; 8,9-DiHETrE; 8,9-Epoxyeicosatrienoic acid; 8-HETE; 8-Isoprostane; Arachidonic acid; Diclofenac; Glutathione; L-Glutamic acid; Leukotriene A4; Leukotriene B4; Leukotriene C4; Leukotriene D4; LysoPC(14:0/0:0); NADP; NADPH; Oxidized glutathione; Oxygen; PC(14:0/20:4(5Z,8Z,11Z,14Z)); Prostaglandin A2; Prostaglandin B2; Prostaglandin D2; Prostaglandin E2; Prostaglandin F2a; Prostaglandin G2; Prostaglandin H2; Prostaglandin I2; Prostaglandin J2; Prostaglandin-c2; Thromboxane A2; Thromboxane B2; Water; δ-12-Prostaglandin J2

## References
PMID 8181472, PMID 8473346, PMID 1380156, PMID 10492403, PMID 10860554, PMID 10833273, PMID 3654641, PMID 2821541, PMID 7628486, PMID 8052639, PMID 7937884, PMID 8626689, PMID 2904146, PMID 2907498, PMID 2563599, PMID 10220143, PMID 12496980, PMID 3658677, PMID 8185632, PMID 11281454